Organism: Homo sapiens
Source: DisGeNet, disease

Members (3):
- IL6, LACC1, MIF

Category: Rheumatoid Arthritis, Systemic Juvenile